OR4X2 (olfactory receptor, family 4, subfamily X, member 2)
Signalling relations curated in SPIKE. Organism: Homo sapiens.

Member of: Olfactory receptors-F4 (family)